OptFlux repository model iOD907: Nicotinate and nicotinamide metabolism
Organism: Kluyveromyces lactis NRRL Y-1140
18 reactions and 11 genes.

1. R00102 C3 (NAD++H2O=>Nicotinamide+ADP-ribose+H+), EC 3.2.2.5, 3.2.2.6
   C00001 H2O + C00003 NAD+ -> C00153 Nicotinamide + C00301 ADP-ribose + C00080 H+  (cytoplasmic)
   KEGG R00102

2. R02295 C3 (Nicotinate+alpha-D-Ribose1-phosphate+H+<=>NicotinateD-ribonucleoside+Orthophosphate), EC 2.4.2.1
   C00253 Nicotinate + C00620_alpha-D-Ribose 1-phosphate_C5H11O8P + C00080 H+ <-> C00009 Orthophosphate + C05841_Nicotinate D-ribonucleoside_C11H14NO6  (cytoplasmic)
   Genes: PNP1_KLULA_KLLA0C16621g
   KEGG R02295

3. R02294 C3 (Nicotinamide-beta-riboside+Orthophosphate<=>Nicotinamide+alpha-D-Ribose1-phosphate), EC 2.4.2.1
   C03150 Nicotinamide-beta-riboside + C00009 Orthophosphate <-> C00153 Nicotinamide + C00620_alpha-D-Ribose 1-phosphate_C5H11O8P  (cytoplasmic)
   Genes: PNP1_KLULA_KLLA0C16621g
   KEGG R02294

4. R01268 C3 (Nicotinamide+H2O=>Nicotinate+NH3), EC 3.5.1.19
   C00153 Nicotinamide + C00001 H2O -> C00253 Nicotinate + C00014 NH3  (cytoplasmic)
   Genes: PNC1_KLULA_KLLA0F22242g
   KEGG R01268

5. R00189 C3 (ATP+Deamino-NAD++NH3=>AMP+Diphosphate+NAD+), EC 6.3.1.5, 6.3.5.1
   C00014 NH3 + C00002 ATP + C00857 Deamino-NAD+ -> C00013 Diphosphate + C00020 AMP + C00003 NAD+  (cytoplasmic)
   Genes: QNS1_KLULA_KLLA0D13024g
   KEGG R00189

6. R00104 C3 (ATP+NAD+=>ADP+NADP+), EC 2.7.1.23
   C00002 ATP + C00003 NAD+ -> C00006 NADP+ + C00008 ADP  (cytoplasmic)
   Genes: UTR1_KLULA_KLLA0F16885g
   KEGG R00104

7. R00103 C3 (NAD++H2O=>AMP+NicotinamideD-ribonucleotide+H+), EC 3.6.1.22, 3.6.1.9
   C00001 H2O + C00003 NAD+ -> C00455_Nicotinamide D-ribonucleotide_C11H15N2O8P + C00020 AMP + C00080 H+  (cytoplasmic)
   Genes: NPP1_KLULA_KLLA0A11374g or NPY1_KLULA_KLLA0D03146g
   KEGG R00103

8. R02323 C3 (NicotinamideD-ribonucleotide+H2O+H+=>Nicotinamide-beta-riboside+Orthophosphate), EC 3.1.3.5
   C00001 H2O + C00455_Nicotinamide D-ribonucleotide_C11H15N2O8P + C00080 H+ -> C03150 Nicotinamide-beta-riboside + C00009 Orthophosphate  (cytoplasmic)
   Genes: ISN1_KLULA_KLLA0A02365g
   KEGG R02323

9. R01273 C3 (Nicotinamide-beta-riboside+H2O=>Nicotinamide+D-Ribose+H+), EC 3.2.2.1, 3.2.2.3
   C00001 H2O + C03150 Nicotinamide-beta-riboside -> C00153 Nicotinamide + C00121 D-Ribose + C00080 H+  (cytoplasmic)
   Genes: URH1_KLULA_KLLA0C06721g
   KEGG R01273

10. R01724 C3 (Nicotinate+5-Phospho-alpha-D-ribose1-diphosphate+H+<=>NicotinateD-ribonucleotide+Diphosphate), EC 2.4.2.11
   C00253 Nicotinate + C00119_5-Phospho-alpha-D-ribose 1-diphosphate_C5H13O14P3 + C00080 H+ <-> C00013 Diphosphate + C01185_Nicotinate D-ribonucleotide_C11H15NO9P  (cytoplasmic)
   Genes: NPT1_KLULA_KLLA0D06655g
   KEGG R01724

11. R03346 C3 (NicotinateD-ribonucleotide+H2O=>NicotinateD-ribonucleoside+Orthophosphate), EC 3.1.3.5
   C01185_Nicotinate D-ribonucleotide_C11H15NO9P + C00001 H2O -> C05841_Nicotinate D-ribonucleoside_C11H14NO6 + C00009 Orthophosphate  (cytoplasmic)
   Genes: ISN1_KLULA_KLLA0A02365g
   KEGG R03346

12. R03347 C3 (NicotinateD-ribonucleoside+ATP=>NicotinateD-ribonucleotide+ADP), EC 2.7.1.173
   C05841_Nicotinate D-ribonucleoside_C11H14NO6 + C00002 ATP -> C01185_Nicotinate D-ribonucleotide_C11H15NO9P + C00008 ADP  (cytoplasmic)
   Genes: NRK1_KLULA_KLLA0F24310g
   KEGG R03347

13. R03005 C3 (ATP+NicotinateD-ribonucleotide=>Diphosphate+Deamino-NAD+), EC 2.7.7.1, 2.7.7.18
   C01185_Nicotinate D-ribonucleotide_C11H15NO9P + C00002 ATP -> C00857 Deamino-NAD+ + C00013 Diphosphate  (cytoplasmic)
   Genes: NMA1_KLULA_KLLA0C18051g
   KEGG R03005

14. R00257 C3 (ATP+Deamino-NAD++L-Glutamine+H2O=>AMP+Diphosphate+NAD++L-Glutamate), EC 6.3.5.1
   C00001 H2O + C00002 ATP + C00857 Deamino-NAD+ + C00064 L-Glutamine -> C00025 L-Glutamate + C00013 Diphosphate + C00020 AMP + C00003 NAD+  (cytoplasmic)
   Genes: QNS1_KLULA_KLLA0D13024g
   KEGG R00257

15. R03004 C3 (Deamino-NAD++H2O=>AMP+NicotinateD-ribonucleotide), EC 3.6.1.22, 3.6.1.9
   C00001 H2O + C00857 Deamino-NAD+ -> C01185_Nicotinate D-ribonucleotide_C11H15NO9P + C00020 AMP  (cytoplasmic)
   Genes: NPP1_KLULA_KLLA0A11374g or NPY1_KLULA_KLLA0D03146g
   KEGG R03004

16. R10046 C3 (NicotinateD-ribonucleoside+H2O=>Nicotinate+D-Ribose+H+), EC 3.2.2.3
   C00001 H2O + C05841_Nicotinate D-ribonucleoside_C11H14NO6 -> C00253 Nicotinate + C00121 D-Ribose + C00080 H+  (cytoplasmic)
   Genes: URH1_KLULA_KLLA0C06721g
   KEGG R10046

17. R00137 C3 (ATP+NicotinamideD-ribonucleotide+H+=>Diphosphate+NAD+), EC 2.7.7.1, 2.7.7.18
   C00455_Nicotinamide D-ribonucleotide_C11H15N2O8P + C00002 ATP + C00080 H+ -> C00013 Diphosphate + C00003 NAD+  (cytoplasmic)
   Genes: NMA1_KLULA_KLLA0C18051g
   KEGG R00137

18. R02324 C3 (ATP+Nicotinamide-beta-riboside=>ADP+NicotinamideD-ribonucleotide+H+), EC 2.7.1.22
   C00002 ATP + C03150 Nicotinamide-beta-riboside -> C00455_Nicotinamide D-ribonucleotide_C11H15N2O8P + C00008 ADP + C00080 H+  (cytoplasmic)
   Genes: NRK1_KLULA_KLLA0F24310g
   KEGG R02324

Genes: PNP1_KLULA_KLLA0C16621g, UTR1_KLULA_KLLA0F16885g, ISN1_KLULA_KLLA0A02365g, NPT1_KLULA_KLLA0D06655g, URH1_KLULA_KLLA0C06721g, QNS1_KLULA_KLLA0D13024g, PNC1_KLULA_KLLA0F22242g, NRK1_KLULA_KLLA0F24310g, NMA1_KLULA_KLLA0C18051g, NPP1_KLULA_KLLA0A11374g, NPY1_KLULA_KLLA0D03146g